Curated chemical-gene interactions, Comparative Toxicogenomics Database (part 5 of 7)
Organism: Homo sapiens

- [[Ozone results in increased oxidation of the compound] which results in decreased ncRNA transcription] which results in decreased expression of DHCR7 mRNA, in Lung, Epithelial Cells, Cell Line (PMID 33656867)
- [[Ozone results in increased oxidation of the compound] which results in decreased ncRNA transcription] which results in decreased expression of ECI2 mRNA, in Lung, Epithelial Cells, Cell Line (PMID 33656867)
- [[Ozone results in increased oxidation of the compound] which results in decreased ncRNA transcription] which results in decreased expression of EEF2K mRNA, in Lung, Epithelial Cells, Cell Line (PMID 33656867)
- [[Ozone results in increased oxidation of the compound] which results in decreased ncRNA transcription] which results in decreased expression of ELK3 mRNA, in Lung, Epithelial Cells, Cell Line (PMID 33656867)
- [[Ozone results in increased oxidation of the compound] which results in decreased ncRNA transcription] which results in decreased expression of FABP5 mRNA, in Lung, Epithelial Cells, Cell Line (PMID 33656867)
- [[Ozone results in increased oxidation of the compound] which results in decreased ncRNA transcription] which results in decreased expression of FAT2 mRNA, in Lung, Epithelial Cells, Cell Line (PMID 33656867)
- [[Ozone results in increased oxidation of the compound] which results in decreased ncRNA transcription] which results in decreased expression of FDFT1 mRNA, in Lung, Epithelial Cells, Cell Line (PMID 33656867)
- [[Ozone results in increased oxidation of the compound] which results in decreased ncRNA transcription] which results in decreased expression of GAPDH mRNA, in Lung, Epithelial Cells, Cell Line (PMID 33656867)
- [[Ozone results in increased oxidation of the compound] which results in decreased ncRNA transcription] which results in decreased expression of HMGCS1 mRNA, in Lung, Epithelial Cells, Cell Line (PMID 33656867)
- [[Ozone results in increased oxidation of the compound] which results in decreased ncRNA transcription] which results in decreased expression of IFT70A mRNA, in Lung, Epithelial Cells, Cell Line (PMID 33656867)
- [[Ozone results in increased oxidation of the compound] which results in decreased ncRNA transcription] which results in decreased expression of ITGA5 mRNA, in Lung, Epithelial Cells, Cell Line (PMID 33656867)
- [[Ozone results in increased oxidation of the compound] which results in decreased ncRNA transcription] which results in decreased expression of KCTD14 mRNA, in Lung, Epithelial Cells, Cell Line (PMID 33656867)
- [[Ozone results in increased oxidation of the compound] which results in decreased ncRNA transcription] which results in decreased expression of LAMB1 mRNA, in Lung, Epithelial Cells, Cell Line (PMID 33656867)
- [[Ozone results in increased oxidation of the compound] which results in decreased ncRNA transcription] which results in decreased expression of LASP1 mRNA, in Lung, Epithelial Cells, Cell Line (PMID 33656867)
- [[Ozone results in increased oxidation of the compound] which results in decreased ncRNA transcription] which results in decreased expression of LDHA mRNA, in Lung, Epithelial Cells, Cell Line (PMID 33656867)
- [[Ozone results in increased oxidation of the compound] which results in decreased ncRNA transcription] which results in decreased expression of LOXL2 mRNA, in Lung, Epithelial Cells, Cell Line (PMID 33656867)
- [[Ozone results in increased oxidation of the compound] which results in decreased ncRNA transcription] which results in decreased expression of LRFN1 mRNA, in Lung, Epithelial Cells, Cell Line (PMID 33656867)
- [[Ozone results in increased oxidation of the compound] which results in decreased ncRNA transcription] which results in decreased expression of LRP8 mRNA, in Lung, Epithelial Cells, Cell Line (PMID 33656867)
- [[Ozone results in increased oxidation of the compound] which results in decreased ncRNA transcription] which results in decreased expression of LSS mRNA, in Lung, Epithelial Cells, Cell Line (PMID 33656867)
- [[Ozone results in increased oxidation of the compound] which results in decreased ncRNA transcription] which results in decreased expression of LTA4H mRNA, in Lung, Epithelial Cells, Cell Line (PMID 33656867)
- [[Ozone results in increased oxidation of the compound] which results in decreased ncRNA transcription] which results in decreased expression of MED11 mRNA, in Lung, Epithelial Cells, Cell Line (PMID 33656867)
- [[Ozone results in increased oxidation of the compound] which results in decreased ncRNA transcription] which results in decreased expression of MGAT2 mRNA, in Lung, Epithelial Cells, Cell Line (PMID 33656867)
- [[Ozone results in increased oxidation of the compound] which results in decreased ncRNA transcription] which results in decreased expression of MST1R mRNA, in Lung, Epithelial Cells, Cell Line (PMID 33656867)
- [[Ozone results in increased oxidation of the compound] which results in decreased ncRNA transcription] which results in decreased expression of MT1X mRNA, in Lung, Epithelial Cells, Cell Line (PMID 33656867)
- [[Ozone results in increased oxidation of the compound] which results in decreased ncRNA transcription] which results in decreased expression of MTAP mRNA, in Lung, Epithelial Cells, Cell Line (PMID 33656867)
- [[Ozone results in increased oxidation of the compound] which results in decreased ncRNA transcription] which results in decreased expression of MYADM mRNA, in Lung, Epithelial Cells, Cell Line (PMID 33656867)
- [[Ozone results in increased oxidation of the compound] which results in decreased ncRNA transcription] which results in decreased expression of NETO1 mRNA, in Lung, Epithelial Cells, Cell Line (PMID 33656867)
- [[Ozone results in increased oxidation of the compound] which results in decreased ncRNA transcription] which results in decreased expression of NPAS2 mRNA, in Lung, Epithelial Cells, Cell Line (PMID 33656867)
- [[Ozone results in increased oxidation of the compound] which results in decreased ncRNA transcription] which results in decreased expression of NRP1 mRNA, in Lung, Epithelial Cells, Cell Line (PMID 33656867)
- [[Ozone results in increased oxidation of the compound] which results in decreased ncRNA transcription] which results in decreased expression of OAS1 mRNA, in Lung, Epithelial Cells, Cell Line (PMID 33656867)
- [[Ozone results in increased oxidation of the compound] which results in decreased ncRNA transcription] which results in decreased expression of P4HA1 mRNA, in Lung, Epithelial Cells, Cell Line (PMID 33656867)
- [[Ozone results in increased oxidation of the compound] which results in decreased ncRNA transcription] which results in decreased expression of PDHB mRNA, in Lung, Epithelial Cells, Cell Line (PMID 33656867)
- [[Ozone results in increased oxidation of the compound] which results in decreased ncRNA transcription] which results in decreased expression of PGP mRNA, in Lung, Epithelial Cells, Cell Line (PMID 33656867)
- [[Ozone results in increased oxidation of the compound] which results in decreased ncRNA transcription] which results in decreased expression of PHLDA1 mRNA, in Lung, Epithelial Cells, Cell Line (PMID 33656867)
- [[Ozone results in increased oxidation of the compound] which results in decreased ncRNA transcription] which results in decreased expression of PLEKHA2 mRNA, in Lung, Epithelial Cells, Cell Line (PMID 33656867)
- [[Ozone results in increased oxidation of the compound] which results in decreased ncRNA transcription] which results in decreased expression of PLIN3 mRNA, in Lung, Epithelial Cells, Cell Line (PMID 33656867)
- [[Ozone results in increased oxidation of the compound] which results in decreased ncRNA transcription] which results in decreased expression of PLOD2 mRNA, in Lung, Epithelial Cells, Cell Line (PMID 33656867)
- [[Ozone results in increased oxidation of the compound] which results in decreased ncRNA transcription] which results in decreased expression of PPP2R1A mRNA, in Lung, Epithelial Cells, Cell Line (PMID 33656867)
- [[Ozone results in increased oxidation of the compound] which results in decreased ncRNA transcription] which results in decreased expression of PRICKLE1 mRNA, in Lung, Epithelial Cells, Cell Line (PMID 33656867)
- [[Ozone results in increased oxidation of the compound] which results in decreased ncRNA transcription] which results in decreased expression of PRR11 mRNA, in Lung, Epithelial Cells, Cell Line (PMID 33656867)
- [[Ozone results in increased oxidation of the compound] which results in decreased ncRNA transcription] which results in decreased expression of PTGIR mRNA, in Lung, Epithelial Cells, Cell Line (PMID 33656867)
- [[Ozone results in increased oxidation of the compound] which results in decreased ncRNA transcription] which results in decreased expression of PTHLH mRNA, in Lung, Epithelial Cells, Cell Line (PMID 33656867)
- [[Ozone results in increased oxidation of the compound] which results in decreased ncRNA transcription] which results in decreased expression of RNF26 mRNA, in Lung, Epithelial Cells, Cell Line (PMID 33656867)
- [[Ozone results in increased oxidation of the compound] which results in decreased ncRNA transcription] which results in decreased expression of SAPCD2 mRNA, in Lung, Epithelial Cells, Cell Line (PMID 33656867)
- [[Ozone results in increased oxidation of the compound] which results in decreased ncRNA transcription] which results in decreased expression of SORBS2 mRNA, in Lung, Epithelial Cells, Cell Line (PMID 33656867)
- [[Ozone results in increased oxidation of the compound] which results in decreased ncRNA transcription] which results in decreased expression of SPATC1L mRNA, in Lung, Epithelial Cells, Cell Line (PMID 33656867)
- [[Ozone results in increased oxidation of the compound] which results in decreased ncRNA transcription] which results in decreased expression of TGFBR2 mRNA, in Lung, Epithelial Cells, Cell Line (PMID 33656867)
- [[Ozone results in increased oxidation of the compound] which results in decreased ncRNA transcription] which results in decreased expression of TMEM102 mRNA, in Lung, Epithelial Cells, Cell Line (PMID 33656867)
- [[Ozone results in increased oxidation of the compound] which results in decreased ncRNA transcription] which results in decreased expression of TMEM109 mRNA, in Lung, Epithelial Cells, Cell Line (PMID 33656867)
- [[Ozone results in increased oxidation of the compound] which results in decreased ncRNA transcription] which results in decreased expression of TUBA1C mRNA, in Lung, Epithelial Cells, Cell Line (PMID 33656867)
- [[Ozone results in increased oxidation of the compound] which results in decreased ncRNA transcription] which results in decreased expression of TUBB4A mRNA, in Lung, Epithelial Cells, Cell Line (PMID 33656867)
- [[Ozone results in increased oxidation of the compound] which results in decreased ncRNA transcription] which results in decreased expression of VIM mRNA, in Lung, Epithelial Cells, Cell Line (PMID 33656867)
- [[Ozone results in increased oxidation of the compound] which results in decreased ncRNA transcription] which results in decreased expression of WDR77 mRNA, in Lung, Epithelial Cells, Cell Line (PMID 33656867)
- [[Ozone results in increased oxidation of the compound] which results in decreased ncRNA transcription] which results in increased expression of HTRA4 mRNA, in Lung, Epithelial Cells, Cell Line (PMID 33656867)
- [[Ozone results in increased oxidation of the compound] which results in decreased ncRNA transcription] which results in increased expression of NADSYN1 mRNA, in Lung, Epithelial Cells, Cell Line (PMID 33656867)
- [[Ozone results in increased oxidation of the compound] which results in decreased ncRNA transcription] which results in increased expression of PRKCG mRNA, in Lung, Epithelial Cells, Cell Line (PMID 33656867)
- [[Ozone results in increased oxidation of the compound] which results in decreased ncRNA transcription] which results in increased expression of SLC11A1 mRNA, in Lung, Epithelial Cells, Cell Line (PMID 33656867)
- [[Ozone results in increased oxidation of the compound] which results in decreased ncRNA transcription] which results in increased expression of ULK1 mRNA, in Lung, Epithelial Cells, Cell Line (PMID 33656867)
- [[Ozone results in increased oxidation of the compound] which results in decreased ncRNA transcription] which results in increased expression of ZNF385A mRNA, in Lung, Epithelial Cells, Cell Line (PMID 33656867)
- [Ozone results in increased oxidation of the compound] which results in increased ncRNA transcription, in Lung, Epithelial Cells, Cell Line (PMID 33656867)
- [[Ozone results in increased oxidation of the compound] which results in increased ncRNA transcription] which results in decreased expression of CD59 mRNA, in Lung, Epithelial Cells, Cell Line (PMID 33656867)
- [[Ozone results in increased oxidation of the compound] which results in increased ncRNA transcription] which results in decreased expression of CYGB mRNA, in Lung, Epithelial Cells, Cell Line (PMID 33656867)
- [[Ozone results in increased oxidation of the compound] which results in increased ncRNA transcription] which results in decreased expression of DBNL mRNA, in Lung, Epithelial Cells, Cell Line (PMID 33656867)
- [[Ozone results in increased oxidation of the compound] which results in increased ncRNA transcription] which results in decreased expression of GYS1 mRNA, in Lung, Epithelial Cells, Cell Line (PMID 33656867)
- [[Ozone results in increased oxidation of the compound] which results in increased ncRNA transcription] which results in decreased expression of HCFC1R1 mRNA, in Lung, Epithelial Cells, Cell Line (PMID 33656867)
- [[Ozone results in increased oxidation of the compound] which results in increased ncRNA transcription] which results in decreased expression of KIAA1549L mRNA, in Lung, Epithelial Cells, Cell Line (PMID 33656867)
- [[Ozone results in increased oxidation of the compound] which results in increased ncRNA transcription] which results in decreased expression of PRXL2B mRNA, in Lung, Epithelial Cells, Cell Line (PMID 33656867)
- [[Ozone results in increased oxidation of the compound] which results in increased ncRNA transcription] which results in decreased expression of SH3TC2 mRNA, in Lung, Epithelial Cells, Cell Line (PMID 33656867)
- [[Ozone results in increased oxidation of the compound] which results in increased ncRNA transcription] which results in decreased expression of THOC6 mRNA, in Lung, Epithelial Cells, Cell Line (PMID 33656867)
- [[Ozone results in increased oxidation of the compound] which results in increased ncRNA transcription] which results in increased expression of ACER2 mRNA, in Lung, Epithelial Cells, Cell Line (PMID 33656867)
- [[Ozone results in increased oxidation of the compound] which results in increased ncRNA transcription] which results in increased expression of ALOX5 mRNA, in Lung, Epithelial Cells, Cell Line (PMID 33656867)
- [[Ozone results in increased oxidation of the compound] which results in increased ncRNA transcription] which results in increased expression of ANK1 mRNA, in Lung, Epithelial Cells, Cell Line (PMID 33656867)
- [[Ozone results in increased oxidation of the compound] which results in increased ncRNA transcription] which results in increased expression of ANKRD65 mRNA, in Lung, Epithelial Cells, Cell Line (PMID 33656867)
- [[Ozone results in increased oxidation of the compound] which results in increased ncRNA transcription] which results in increased expression of APBA1 mRNA, in Lung, Epithelial Cells, Cell Line (PMID 33656867)
- [[Ozone results in increased oxidation of the compound] which results in increased ncRNA transcription] which results in increased expression of ATOSA mRNA, in Lung, Epithelial Cells, Cell Line (PMID 33656867)
- [[Ozone results in increased oxidation of the compound] which results in increased ncRNA transcription] which results in increased expression of BAIAP2L2 mRNA, in Lung, Epithelial Cells, Cell Line (PMID 33656867)
- [[Ozone results in increased oxidation of the compound] which results in increased ncRNA transcription] which results in increased expression of BAX mRNA, in Lung, Epithelial Cells, Cell Line (PMID 33656867)
- [[Ozone results in increased oxidation of the compound] which results in increased ncRNA transcription] which results in increased expression of BCAN mRNA, in Lung, Epithelial Cells, Cell Line (PMID 33656867)
- [[Ozone results in increased oxidation of the compound] which results in increased ncRNA transcription] which results in increased expression of BRSK1 mRNA, in Lung, Epithelial Cells, Cell Line (PMID 33656867)
- [[Ozone results in increased oxidation of the compound] which results in increased ncRNA transcription] which results in increased expression of C11ORF96 mRNA, in Lung, Epithelial Cells, Cell Line (PMID 33656867)
- [[Ozone results in increased oxidation of the compound] which results in increased ncRNA transcription] which results in increased expression of C17ORF100 mRNA, in Lung, Epithelial Cells, Cell Line (PMID 33656867)
- [[Ozone results in increased oxidation of the compound] which results in increased ncRNA transcription] which results in increased expression of C22ORF23 mRNA, in Lung, Epithelial Cells, Cell Line (PMID 33656867)
- [[Ozone results in increased oxidation of the compound] which results in increased ncRNA transcription] which results in increased expression of CABYR mRNA, in Lung, Epithelial Cells, Cell Line (PMID 33656867)
- [[Ozone results in increased oxidation of the compound] which results in increased ncRNA transcription] which results in increased expression of CACNB2 mRNA, in Lung, Epithelial Cells, Cell Line (PMID 33656867)
- [[Ozone results in increased oxidation of the compound] which results in increased ncRNA transcription] which results in increased expression of CALML3 mRNA, in Lung, Epithelial Cells, Cell Line (PMID 33656867)
- [[Ozone results in increased oxidation of the compound] which results in increased ncRNA transcription] which results in increased expression of CAPZA3 mRNA, in Lung, Epithelial Cells, Cell Line (PMID 33656867)
- [[Ozone results in increased oxidation of the compound] which results in increased ncRNA transcription] which results in increased expression of CASZ1 mRNA, in Lung, Epithelial Cells, Cell Line (PMID 33656867)
- [[Ozone results in increased oxidation of the compound] which results in increased ncRNA transcription] which results in increased expression of CCL27 mRNA, in Lung, Epithelial Cells, Cell Line (PMID 33656867)
- [[Ozone results in increased oxidation of the compound] which results in increased ncRNA transcription] which results in increased expression of CD82 mRNA, in Lung, Epithelial Cells, Cell Line (PMID 33656867)
- [[Ozone results in increased oxidation of the compound] which results in increased ncRNA transcription] which results in increased expression of CEBPA mRNA, in Lung, Epithelial Cells, Cell Line (PMID 33656867)
- [[Ozone results in increased oxidation of the compound] which results in increased ncRNA transcription] which results in increased expression of CELSR1 mRNA, in Lung, Epithelial Cells, Cell Line (PMID 33656867)
- [[Ozone results in increased oxidation of the compound] which results in increased ncRNA transcription] which results in increased expression of CEP76 mRNA, in Lung, Epithelial Cells, Cell Line (PMID 33656867)
- [[Ozone results in increased oxidation of the compound] which results in increased ncRNA transcription] which results in increased expression of CES2 mRNA, in Lung, Epithelial Cells, Cell Line (PMID 33656867)
- [[Ozone results in increased oxidation of the compound] which results in increased ncRNA transcription] which results in increased expression of CES3 mRNA, in Lung, Epithelial Cells, Cell Line (PMID 33656867)
- [[Ozone results in increased oxidation of the compound] which results in increased ncRNA transcription] which results in increased expression of CGB7 mRNA, in Lung, Epithelial Cells, Cell Line (PMID 33656867)
- [[Ozone results in increased oxidation of the compound] which results in increased ncRNA transcription] which results in increased expression of CLUL1 mRNA, in Lung, Epithelial Cells, Cell Line (PMID 33656867)
- [[Ozone results in increased oxidation of the compound] which results in increased ncRNA transcription] which results in increased expression of CMTM2 mRNA, in Lung, Epithelial Cells, Cell Line (PMID 33656867)
- [[Ozone results in increased oxidation of the compound] which results in increased ncRNA transcription] which results in increased expression of CPM mRNA, in Lung, Epithelial Cells, Cell Line (PMID 33656867)
- [[Ozone results in increased oxidation of the compound] which results in increased ncRNA transcription] which results in increased expression of CSPG4 mRNA, in Lung, Epithelial Cells, Cell Line (PMID 33656867)
- [[Ozone results in increased oxidation of the compound] which results in increased ncRNA transcription] which results in increased expression of CTH mRNA, in Lung, Epithelial Cells, Cell Line (PMID 33656867)
- [[Ozone results in increased oxidation of the compound] which results in increased ncRNA transcription] which results in increased expression of CYFIP2 mRNA, in Lung, Epithelial Cells, Cell Line (PMID 33656867)
- [[Ozone results in increased oxidation of the compound] which results in increased ncRNA transcription] which results in increased expression of DDB2 mRNA, in Lung, Epithelial Cells, Cell Line (PMID 33656867)
- [[Ozone results in increased oxidation of the compound] which results in increased ncRNA transcription] which results in increased expression of DGCR8 mRNA, in Lung, Epithelial Cells, Cell Line (PMID 33656867)
- [[Ozone results in increased oxidation of the compound] which results in increased ncRNA transcription] which results in increased expression of DHRS3 mRNA, in Lung, Epithelial Cells, Cell Line (PMID 33656867)
- [[Ozone results in increased oxidation of the compound] which results in increased ncRNA transcription] which results in increased expression of DNAI4 mRNA, in Lung, Epithelial Cells, Cell Line (PMID 33656867)
- [[Ozone results in increased oxidation of the compound] which results in increased ncRNA transcription] which results in increased expression of DRAM1 mRNA, in Lung, Epithelial Cells, Cell Line (PMID 33656867)
- [[Ozone results in increased oxidation of the compound] which results in increased ncRNA transcription] which results in increased expression of DRICH1 mRNA, in Lung, Epithelial Cells, Cell Line (PMID 33656867)
- [[Ozone results in increased oxidation of the compound] which results in increased ncRNA transcription] which results in increased expression of DUOX1 mRNA, in Lung, Epithelial Cells, Cell Line (PMID 33656867)
- [[Ozone results in increased oxidation of the compound] which results in increased ncRNA transcription] which results in increased expression of ELF3 mRNA, in Lung, Epithelial Cells, Cell Line (PMID 33656867)
- [[Ozone results in increased oxidation of the compound] which results in increased ncRNA transcription] which results in increased expression of EPS8L2 mRNA, in Lung, Epithelial Cells, Cell Line (PMID 33656867)
- [[Ozone results in increased oxidation of the compound] which results in increased ncRNA transcription] which results in increased expression of EXO5 mRNA, in Lung, Epithelial Cells, Cell Line (PMID 33656867)
- [[Ozone results in increased oxidation of the compound] which results in increased ncRNA transcription] which results in increased expression of FAM13B mRNA, in Lung, Epithelial Cells, Cell Line (PMID 33656867)
- [[Ozone results in increased oxidation of the compound] which results in increased ncRNA transcription] which results in increased expression of FAM25A mRNA, in Lung, Epithelial Cells, Cell Line (PMID 33656867)
- [[Ozone results in increased oxidation of the compound] which results in increased ncRNA transcription] which results in increased expression of FCHO2 mRNA, in Lung, Epithelial Cells, Cell Line (PMID 33656867)
- [[Ozone results in increased oxidation of the compound] which results in increased ncRNA transcription] which results in increased expression of GABARAPL1 mRNA, in Lung, Epithelial Cells, Cell Line (PMID 33656867)
- [[Ozone results in increased oxidation of the compound] which results in increased ncRNA transcription] which results in increased expression of GBX2 mRNA, in Lung, Epithelial Cells, Cell Line (PMID 33656867)
- [[Ozone results in increased oxidation of the compound] which results in increased ncRNA transcription] which results in increased expression of GK mRNA, in Lung, Epithelial Cells, Cell Line (PMID 33656867)
- [[Ozone results in increased oxidation of the compound] which results in increased ncRNA transcription] which results in increased expression of GRIN3B mRNA, in Lung, Epithelial Cells, Cell Line (PMID 33656867)
- [[Ozone results in increased oxidation of the compound] which results in increased ncRNA transcription] which results in increased expression of HCAR2 mRNA, in Lung, Epithelial Cells, Cell Line (PMID 33656867)
- [[Ozone results in increased oxidation of the compound] which results in increased ncRNA transcription] which results in increased expression of HCAR3 mRNA, in Lung, Epithelial Cells, Cell Line (PMID 33656867)
- [[Ozone results in increased oxidation of the compound] which results in increased ncRNA transcription] which results in increased expression of HES6 mRNA, in Lung, Epithelial Cells, Cell Line (PMID 33656867)
- [[Ozone results in increased oxidation of the compound] which results in increased ncRNA transcription] which results in increased expression of HSPA4L mRNA, in Lung, Epithelial Cells, Cell Line (PMID 33656867)
- [[Ozone results in increased oxidation of the compound] which results in increased ncRNA transcription] which results in increased expression of IGF2 mRNA, in Lung, Epithelial Cells, Cell Line (PMID 33656867)

Compound: dimethylselenide (MeSH C013503)
